obesity
Key event 1447, AOP-Wiki

Level of organisation: Individual
Upstream events: increased adipogenesis; decreased DNA methylation of tyrosine hydroxylase; decreased methylation of dopamine transporter promoter

Part of:
- Epigenetic modification of PPARG leading to adipogenesis (AOP 72, as adverse outcome)